RHEA:66024: L-lysyl-[collagen] + L-methionyl-[collagen] + hypobromite = [collagen]-L-lysyl-N-S-L-methionyl-[collagen] + bromide + H2O + H(+)

Left side:
- L-lysyl-[collagen]: GENERIC:12751; reactive part L-lysine residue (CHEBI:29969)
- L-methionyl-[collagen]: GENERIC:16949; reactive part L-methionine residue (CHEBI:16044)
- hypobromite: CHEBI:29250; formula BrO, charge -1; SMILES [O-]Br
Right side:
- [collagen]-L-lysyl-N-S-L-methionyl-[collagen]: GENERIC:16951; reactive part S-(L-lysyl)-L-methionine sulfilimine residue (CHEBI:166867)
- bromide: CHEBI:15858; formula Br, charge -1; SMILES [Br-]
- H2O [water]: CHEBI:15377; formula H2O, charge 0; SMILES O
- H(+) [hydron]: CHEBI:15378; formula H, charge 1; SMILES [H+]
Reaction SMILES (left to right): *N[C@@H](CCCC[NH3+])C(*)=O.*N[C@@H](CCSC)C(*)=O.[O-]Br>>*N[C@@H](CCCC/N=S(\C)CC[C@H](N*)C(*)=O)C(*)=O.[Br-].[H]O[H].[H+]
Status: approved, chemically balanced.
Comment: This reaction can occur spontaneously. RHEA:66024 part of RHEA:66020

Enzymes curated in Swiss-Prot (7 proteins, 6 organisms):
- Homo sapiens (Human): PXDN, Peroxidasin homolog (Q92626; physiological direction left-to-right; experimental; PMID:22842973, PMID:27697841)
- Mus musculus (Mouse): Pxdn, Peroxidasin homolog (Q3UQ28; physiological direction left-to-right; experimental; PMID:22842973, PMID:29626421, PMID:28424209, PMID:31817535)
- Caenorhabditis briggsae: pxn-1, Peroxidasin homolog (A8WQH2; physiological direction left-to-right; by similarity)
- Caenorhabditis elegans: pxn-2, Peroxidasin homolog pxn-2 (G5EG78; physiological direction left-to-right; by similarity); pxn-1, Peroxidasin homolog pxn-1 (Q1ENI8; physiological direction left-to-right; by similarity)
- Drosophila melanogaster (Fruit fly): Pxn, Peroxidasin (Q9VZZ4; physiological direction left-to-right; by similarity)
- Xenopus tropicalis (Western clawed frog) (Silurana tropicalis): pxdn, Peroxidasin (A4IGL7; physiological direction left-to-right; by similarity)

Literature: PMID:18499662, PMID:22842973
